Bltp1 mouse PMID:36357390
Organism: Mus musculus
Type: Gene Ontology causal activity model
Gene products: Bltp1

Activities:
1. activity of Bltp1 [PMID 36357390]
   occurs in: embryonic fibroblast [PMID 36357390]
   is causally upstream of or within response to cold [PMID 36357390]

2. activity of Bltp1 [PMID 36357390]
   occurs in: embryonic fibroblast [PMID 36357390]
   is causally upstream of or within lipid transport [PMID 36357390]